# Alpha-2-macroglobulin family
Organism: Homo sapiens
Source: HGNC, mainclass

Members (3):
- A2M, A2ML1, PZP